Organism: Escherichia coli O81 (strain ED1a)

Member: Anhydro-N-acetylmuramic acid kinase, gene anmK (ECED1_1841), UniProt B7MVB8, EC 2.7.1.170
  1,6-anhydro-N-acetyl-beta-muramate + ATP + H2O = N-acetyl-D-muramate 6-phosphate + ADP + H(+) [RHEA:24952]
  Function: Catalyzes the specific phosphorylation of 1,6-anhydro-N-acetylmuramic acid (anhMurNAc) with the simultaneous cleavage of the 1,6-anhydro ring, generating MurNAc-6-P. Is required for the utilization of anhMurNAc either imported from the medium or derived from its own cell wall murein, and thus plays a role in cell wall recycling.
  Evidence for the pathway: by sequence model
Member: N-acetylmuramic acid 6-phosphate etherase, gene murQ (ECED1_2870), UniProt B7MY79, EC 4.2.1.126
  N-acetyl-D-muramate 6-phosphate + H2O = N-acetyl-D-glucosamine 6-phosphate + (R)-lactate [RHEA:26410]
  Function: Specifically catalyzes the cleavage of the D-lactyl ether substituent of MurNAc 6-phosphate, producing GlcNAc 6-phosphate and D-lactate. Together with AnmK, is also required for the utilization of anhydro-N-acetylmuramic acid (anhMurNAc) either imported from the medium or derived from its own cell wall murein, and thus plays a role in cell wall recycling.
  Evidence for the pathway: by sequence model

Pathway: 1,6-anhydro-N-acetylmuramate degradation (amino-sugar metabolism) in Escherichia coli O81 (strain ED1a).
